L-methionine biosynthesis via de novo pathway in Burkholderia mallei (strain SAVP1)

Class: Amino-acid biosynthesis

Sub-pathway: L-methionine from L-homocysteine (MetE route)
Step 1 of 1: 5-methyltetrahydropteroyltriglutamate--homocysteine methyltransferase, gene metE (BMASAVP1_A2616), UniProt A1V6R3, EC 2.1.1.14
  5-methyltetrahydropteroyltri-L-glutamate + L-homocysteine = tetrahydropteroyltri-L-glutamate + L-methionine [RHEA:21196]
  Cofactors: Zn(2+)
  Function: Catalyzes the transfer of a methyl group from 5-methyltetrahydrofolate to homocysteine resulting in methionine formation.
  Evidence for the pathway: by sequence model

Sub-pathway: O-succinyl-L-homoserine from L-homoserine
Step 1 of 1: Homoserine O-succinyltransferase, gene metXS (BMASAVP1_A2907), UniProt A1V7J8, EC 2.3.1.46
  L-homoserine + succinyl-CoA = O-succinyl-L-homoserine + CoA [RHEA:22008]
  Location: Cytoplasm
  Evidence for the pathway: by sequence model
